Organism: Mycobacterium leprae (strain TN)

Sub-pathway: dUMP from dCTP
Step 1 of 1: dCTP deaminase, dUMP-forming, gene dcd (ML2507), UniProt Q9CB17, EC 3.5.4.30
  dCTP + 2 H2O = dUMP + NH4(+) + diphosphate [RHEA:19205]
  Function: Bifunctional enzyme that catalyzes both the deamination of dCTP to dUTP and the hydrolysis of dUTP to dUMP without releasing the toxic dUTP intermediate.
  Evidence for the pathway: by sequence model

Sub-pathway: dUMP from dCTP (dUTP route)
Step 2 of 2: Deoxyuridine 5'-triphosphate nucleotidohydrolase, gene dut (ML1028), UniProt Q49992, EC 3.6.1.23
  dUTP + H2O = dUMP + diphosphate + H(+) [RHEA:10248]
  Cofactors: Mg(2+)
  Evidence for the pathway: by sequence model

Pathway: dUMP biosynthesis (pyrimidine metabolism) in Mycobacterium leprae (strain TN).
